Pathway figure: The Piezo1 Mechanosensitive Channel in Heart Failure
Paper: The Role of the Piezo1 Mechanosensitive Channel in Heart Failure. Weihua Yuan, et al. Curr Issues Mol Biol. 2023 Jul;45(7):5830-5848. PMC10378680, F5
Possible Homo sapiens genes, matched automatically to the figure's text: CCR2, IL10, CD4, PIEZO1, TGFB1, IL1B, IL6

Caption: Schematic diagram of the role of Piezo1 in immune cells. (1) Activation of piezo1 upon stimulation by hydrostatic pressure leads to Ca2+ influx. In turn, the increase in Ca2+ activates the AP1/HIF1ɑ signaling pathway, inducing macrophage differentiation into M1-like macrophages that secrete pro-inflammatory cytokines. (2) Mechanical stiffness or inflammatory signals activate piezo1 on DCs, leading to Ca2+ influx and secretion of polarizing factors IL-12 and TGF-β and ultimately affecting the mutual differentiation of Th1 and Treg cells. (3) Activation of piezo1 on T cells affects their differentiation into CD4+/CD8+ T cells and Th17/Treg cell reciprocally (created with https://www.figdraw.com/static/index.html accessed on 5 June 2023).
